Relations of Homo sapiens ENTPD8 in Comparative Toxicogenomics Database, through Pathway Commons
Gene-to-gene relations here were derived automatically, often by joining two papers through a shared chemical. They need not mean that one gene acts on the other.

ENTPD8 has its expression controlled by TGFB1 [PMID 30165855].
ENTPD8 is affected by 17beta-estradiol [PMID 30165855]; Glyphosate [PMID 35377194]; O-methyleugenol [PMID 32234424]; Resveratrol [PMID 23557933]; Rosiglitazone [PMID 25572481]; benzo[a]pyrene [PMID 27901495, 32234424]; bisphenol A [PMID 31601247]; cadmium atom [PMID 33559965]; calcitriol [PMID 21592394]; dicrotophos [PMID 28302478]; perfluorononanoic acid [PMID 25812627]; perfluorooctanoic acid [PMID 25812627]; sarin [PMID 19522546]; sodium arsenite [PMID 29301061, 37682722]; testosterone [PMID 21592394]; valproic acid [PMID 29154799].